A KEGG ortholog group

[Pathways]
* Cholinergic synapse (map04725)
* Oxytocin signaling pathway (map04921)

[Functional classification]
* Ion channels > Related to voltage-gated cation channels > Inward rectifier channel (Kir)

Name of this ortholog: potassium inwardly-rectifying channel subfamily J member 4
KEGG ortholog K04998
Symbol: KCNJ4, KIR2.3

[Genes in model organisms]
* Homo sapiens (human): KCNJ4
* Mus musculus (house mouse): Kcnj4

[Cross-references]
* GO:
* TC:

[References]
* Hibino H et al. Inwardly rectifying potassium channels: their structure, function, and physiological roles. Physiol Rev 90:291-366 (2010)
* Isomoto S et al. Inwardly rectifying potassium channels: their molecular heterogeneity and function. Jpn J Physiol 47:11-39 (1997) PMID:9159640
